Organism: Streptococcus pneumoniae (strain Hungary19A-6)

Member: Bifunctional protein GlmU, gene glmU (SPH_1089), UniProt B1IBE8, EC 2.7.7.23, 2.3.1.157
  alpha-D-glucosamine 1-phosphate + acetyl-CoA = N-acetyl-alpha-D-glucosamine 1-phosphate + CoA + H(+) [RHEA:13725]
  N-acetyl-alpha-D-glucosamine 1-phosphate + UTP + H(+) = UDP-N-acetyl-alpha-D-glucosamine + diphosphate [RHEA:13509]
  Cofactors: Mg(2+)
  Location: Cytoplasm
  Evidence for the pathway: by sequence model

Pathway: LPS lipid A biosynthesis (bacterial outer membrane biogenesis) in Streptococcus pneumoniae (strain Hungary19A-6).
